Organism: Polynucleobacter necessarius subsp. necessarius (strain STIR1)

Sub-pathway: (S)-tetrahydrodipicolinate from L-aspartate
Step 4 of 4: 4-hydroxy-tetrahydrodipicolinate reductase, gene dapB (Pnec_0253), UniProt B1XT71, EC 1.17.1.8
  (S)-2,3,4,5-tetrahydrodipicolinate + NAD(+) + H2O = (2S,4S)-4-hydroxy-2,3,4,5-tetrahydrodipicolinate + NADH + H(+) [RHEA:35323]
  (S)-2,3,4,5-tetrahydrodipicolinate + NADP(+) + H2O = (2S,4S)-4-hydroxy-2,3,4,5-tetrahydrodipicolinate + NADPH + H(+) [RHEA:35331]
  Location: Cytoplasm
  Evidence for the pathway: by sequence model

Sub-pathway: LL-2,6-diaminopimelate from (S)-tetrahydrodipicolinate (succinylase route)
Step 3 of 3: Succinyl-diaminopimelate desuccinylase, gene dapE (Pnec_0499), UniProt B1XTT6, EC 3.5.1.18
  N-succinyl-(2S,6S)-2,6-diaminopimelate + H2O = (2S,6S)-2,6-diaminopimelate + succinate [RHEA:22608]
  Cofactors: Zn(2+), Co(2+)
  Function: Catalyzes the hydrolysis of N-succinyl-L,L-diaminopimelic acid (SDAP), forming succinate and LL-2,6-diaminopimelate (DAP), an intermediate involved in the bacterial biosynthesis of lysine and meso-diaminopimelic acid, an essential component of bacterial cell walls.
  Evidence for the pathway: by sequence model

Pathway: L-lysine biosynthesis via DAP pathway (amino-acid biosynthesis) in Polynucleobacter necessarius subsp. necessarius (strain STIR1).
